Organism: Bos taurus
Type: enzyme
General function: Inorganic ion transport and metabolism
Specific function: Functions as a specific ammonium transporter.

Associated metabolites
Ammonia

Protein: Ammonium transporter Rh type B (gene RHBG, UniProt Q95M77, BMDBP02164)